Putative colanic acid biosynthesis acetyltransferase WcaB (wcaB, b2058, UniProt P0ACC9)

Organism: Escherichia coli K-12 MG1655
EC: 2.3.1.-
General function: slime layer polysaccharide biosynthetic process

Gene Ontology:
Function: acetyltransferase activity; cysteine biosynthetic process from serine; cytoplasm; lipopolysaccharide biosynthetic process; serine O-acetyltransferase activity; slime layer polysaccharide biosynthetic process